Pathway: Adipogenesis (part 2 of 2)
Organism: Homo sapiens
SIGNOR pathway: SIGNOR-ACView

Causal relations, from stimulus to outcome:
RAF1 up-regulates the activity of MEK1/2 (protein family) by phosphorylation.
  Evidence (PMID 11018021; Homo sapiens, ovary): The best characterized Raf substrates are MEK1 and MEK2. The activation of MEK1/2 by Raf is required to mediate many of the cellular responses to Raf activation, suggesting that MEK1/2 are the dominant Raf effector proteins.

RAF1 up-regulates MEK1/2 (protein family) by phosphorylation.
  Evidence (PMID 11018021; Homo sapiens; Catalyzes the concomitant phosphorylation of a threonine and a tyrosine residue in a Thr-Glu-Tyr sequence located in MAP kinases.): The best characterized Raf substrates are MEK1 and MEK2. The activation of MEK1/2 by Raf is required to mediate many of the cellular responses to Raf activation, suggesting that MEK1/2 are the dominant Raf effector proteins.

NR3C1 (Glucocorticoid receptor) up-regulates the quantity of PPARG by transcriptional regulation (indirect).
  Evidence (PMID 8754811; Mus musculus, 3T3-L1 cell): Induction of peroxisome proliferator-activated receptor gamma during the conversion of 3T3 fibroblasts into adipocytes is mediated by C/EBPbeta, C/EBPdelta, and glucocorticoids. The dose of DEX required to promote maximal expression of PPARg mRNA is approximately 10 nM, which is within the range of the Kd for the association of DEX with the glucocorticoid receptor in 3T3-L1 cells.

NR3C1 up-regulates the activity of CEBPB by binding.
  Evidence (PMID 9428795; Rattus norvegicus): We have shown that one of the functions of the GR to activate transcription of the AGP gene is to recruit C/EBPbeta and to maintain it bound at its target DNA sequences (SRU)
  Evidence (PMID 11279134; Mus musculus, 3T3-L1 cell): The differentiation of 3T3-L1 preadipocytes is regulated in part by a cascade of transcriptional events involving activation of the CCAAT/enhancer-binding proteins (C/EBPs) and peroxisome proliferator-activated receptor gamma (PPARgamma) by dexamethasone (DEX), 3-isobutyl-1-methylxanthine (MIX), and insulin

NR3C1 increases the expression of CEBPA by transcriptional regulation.
  Evidence (PMID 27777311; Mus musculus, preadipocyte cell line): We show that in addition, DEX-bound GR directly promotes the expression of adipogenic TFs, including C/EBPβ, Klf5, Klf9, and C/EBPα
  Evidence (PMID 11279134; Mus musculus, 3T3-L1 cell): The differentiation of 3T3-L1 preadipocytes is regulated in part by a cascade of transcriptional events involving activation of the CCAAT/enhancer-binding proteins (C/EBPs) and peroxisome proliferator-activated receptor gamma (PPARgamma) by dexamethasone (DEX), 3-isobutyl-1-methylxanthine (MIX), and insulin

NR3C1 increases the expression of PPARG by transcriptional regulation (indirect).
  Evidence (PMID 11279134; Mus musculus, 3T3-L1 cell): The differentiation of 3T3-L1 preadipocytes is regulated in part by a cascade of transcriptional events involving activation of the CCAAT/enhancer-binding proteins (C/EBPs) and peroxisome proliferator-activated receptor gamma (PPARgamma) by dexamethasone (DEX), 3-isobutyl-1-methylxanthine (MIX), and insulin
  Evidence (PMID 27777311; Mus musculus, preadipocyte cell line): We observed GR binding on or near Cebpβ, Cebpδ, Klf5, Klf9, Cebpα, and Pparγ gene loci at 4 h but not at 0 h of adipogenesis. Thus, at least one of the mechanisms by which GR promotes adipogenesis in culture is by directly activating the expression of multiple adipogenic TFs.
  Evidence (PMID 10649448; Mus musculus, 3T3-L1 cell): The dose of DEX required to promote maximal expression of PPARg mRNA is approximately 10 nM, which is within the range of the Kd for the association of DEX with the glucocorticoid receptor in 3T3-L1 cells

NR3C1 increases the expression of CEBPB by transcriptional regulation (indirect).
  Evidence (PMID 27777311; Mus musculus, preadipocyte cell line): We show that in addition, DEX-bound GR directly promotes the expression of adipogenic TFs, including C/EBPβ, Klf5, Klf9, and C/EBPα.

NR3C1 down-regulates the activity of ERK1/2 (protein family) (indirect).
  Evidence (PMID 11742987; Mus musculus, NIH-3T3 cell; inferred from 70% of family members): Both induction of MKP-1 expression and inhibition of its degradation are necessary for glucocorticoid-mediated inhibition of Erk-1/2 activation.

NR3C1 up-regulates the quantity of CEBPD by transcriptional regulation.
  Evidence (PMID 1840554; Mus musculus, 3T3-L1 cell): The expression levels of both C/EBPB and C/EBPD are increased dramatically during the time of hormonal stimulation (see Fig. 8). Furthermore, the C/EBPB- and C/EBPD encoding genes are activated directly by adipogenic hormones
  Evidence (PMID 10649448; Mus musculus, 3T3-L1 cell): We conclude that glucocorticoid-induced adipogenesis from bone marrow stromal cells is mediated through a reaction cascade in which dexamethasone transcriptionally activates C/EBPδ; C/EBPδ then binds to PPARγ2 promoter and transactivates PPARγ2 gene expression.

NR3C1 increases the expression of KLF5 by transcriptional regulation.
  Evidence (PMID 27777311; Mus musculus, preadipocyte cell line): We show that in addition, DEX-bound GR directly promotes the expression of adipogenic TFs, including C/EBPβ, Klf5, Klf9, and C/EBPα

CREB1 (Cyclic AMP-responsive element-binding protein 1) increases the expression of CEBPB by transcriptional regulation (indirect).
  Evidence (PMID 14593102; Mus musculus, MEF cell): Expression of constitutively active CREB strongly activated C/EBPbeta promoter-reporter genes, induced expression of endogenous C/EBPbeta, and caused adipogenesis in the absence of the hormonal inducers normally required

PIK3CB (Phosphatidylinositol 4,5-bisphosphate 3-kinase catalytic subunit beta isoform) down-regulates the activity of GSK3B by phosphorylation at Ser9 (SGRPRTTsFAESCKP).
  Evidence (PMID 23504389; Homo sapiens): In our cultures, both p110alpha and p110beta phosphorylated GSK-3beta at Ser9 confirming previous data. Whereas p110alpha reduced the protein levels of the CDK2-inhibitor p27 Kip1, p110beta phosphorylated and inactivated GSK-3beta.

PIK3CB down-regulates the activity of PIK3CB by phosphorylation at Ser1070 (TVRKDYRs).
  Evidence (PMID 12502714; in vitro): Autophosphorylation sites of both pi3k isoforms were mapped to c-terminal serine residues of the catalytic p110 subunit (i.e. serine 1070 of p110 beta and serine 1101 of p110 gamma). autophosphorylation of p110 beta On serine 1070 results in down-regulation of the lipid kinase activity of pi3k beta

PIK3CB up-regulates the quantity of PIP3 (small molecule) by chemical modification.
  Evidence (PMID 21779497; Homo sapiens): The activation of pi3k results in the generation of the second messenger, phosphatidylinositol 3,4,5-triphosphate (pip3) from phosphatidylinositol 4,5-bisphosphate (pip2). In vivo, class i pi3ks primarily generate phosphatidylinositol-3,4,5-trisphosphate (pip3) from phosphatidylinositol- 4,5-bisphosphate (pi-4,5-p2)

CEBPD (CCAAT/enhancer-binding protein delta) increases the expression of PPARG by transcriptional regulation (indirect).
  Evidence (PMID 10649448; Mus musculus, 3T3-L1 cell): We conclude that glucocorticoid-induced adipogenesis from bone marrow stromal cells is mediated through a reaction cascade in which dexamethasone transcriptionally activates C/EBPdelta; C/EBPdelta then binds to PPARgamma2 promoter and transactivates PPARgamma2 gene expression.

CEBPD increases the expression of KLF5 by transcriptional regulation (indirect).
  Evidence (PMID 16054042; Mus musculus): Klf5 expression is induced by c/ebpbeta and delta. KLF5, in turn, acts in concert with c/ebpbeta/delta to activate the ppargamma2 promoter.

GRB2 (Growth factor receptor-bound protein 2) up-regulates the activity of SOS1 by relocalization.
  Evidence (PMID 10570290; Homo sapiens, U-937 cell; GRB2 associated guanine nucleotide exchange factor Sos activates Ras through the exchange of GDP for GTP): Grb2 binds and activates sos, which then activates ras, and this activates p110 independently of p85.
  Evidence (PMID 8479541; Homo sapiens; GRB2 associated guanine nucleotide exchange factor Sos activates Ras through the exchange of GDP for GTP): Furthermore, our results indicate that the interaction domains of sos1 and grb2 have evolved so as to bind ligands not with maximal strength but with specificities and affinities that maintain cooperativity. Grb2 binds and activates sos, which then activates ras, and this activates p110 independently of p85.
  Evidence (PMID 23452850; Mus musculus, embryonic cell line; GRB2 associated guanine nucleotide exchange factor Sos activates Ras through the exchange of GDP for GTP): Interaction domains of sos1/grb2 are finely tuned for cooperative control of embryonic stem cell fate.

SMAD3 (SMAD family member 3) down-regulates the activity of CEBPA by binding.
  Evidence (PMID 12524424; Mus musculus): Thus, repression of the activity of C/EBPs by Smad3/4 at C/EBP binding sites inhibited transcription from the PPAR2 and leptin promoters

SMAD3 down-regulates the activity of CEBPB by binding.
  Evidence (PMID 12524424; Mus musculus): Thus, repression of the activity of C/EBPs by Smad3/4 at C/EBP binding sites inhibited transcription from the PPAR2 and leptin promoters

SMAD3 up-regulates the activity of SMAD3 by binding.
  Evidence (PMID 9670020; Chlorocebus aethiops): Smad2 and Smad3 form homo-oligomers upon phosphorylation by the constitutively active TGF-beta type I receptor, and this oligomerization does not require Smad4

KLF5 (Krueppel-like factor 5) up-regulates PPARG by transcriptional regulation (indirect).
  Evidence (PMID 16054042; Mus musculus): Klf5 expression is induced by c/ebpbeta and delta. KLF5, in turn, acts in concert with c/ebpbeta/delta to activate the ppargamma2 promoter.

ERK1/2 (protein family: MAPK3, MAPK1) down-regulates the activity of GSK3B by phosphorylation at Ser9 (SGRPRTTsFAESCKP).
  Evidence (PMID 28646232; Mus musculus, MEF cell): We demonstrate that insulin-mediated activation of ERK1/2 results in phosphorylation of GSK3β at S9 independently of Akt/mTORC1 activity in Tsc2 null mouse embryonic fibroblasts. In addition, we show that inhibition of ERK1/2 rescues GSK3β activity and restores protein synthesis in Tsc2 −/− MEFs to normal levels

ERK1/2 (protein family) up-regulates CDK2 by phosphorylation at Thr160 (GVPVRTYtHEVVTLW); target in CyclinE/CDK2.
  Evidence (PMID 12359725; Homo sapiens): In addition to its role in stimulating cyclin d1 expression and nuclear translocation of cdk2, erk regulates thr-160 phosphorylation of cdk2-cyclin e.

ERK1/2 (protein family) up-regulates CEBPA by transcriptional regulation (indirect).
  Evidence (PMID 12270934; Mus musculus, 3T3-L1 cell): We demonstrate that exposure of post-confluent 3T3-L1 preadipocytes to insulin, isobutylmethylxanthine (MIX), dexamethasone (DEX), and fetal bovine serum induces a rapid but transient activation of MEK1 as indicated by extensive phosphorylation of ERK1 and ERK2 during the initial 2 h of adipogenesis. We further show that activation of MEK1 significantly enhances the transactivation of the C/EBPalpha minimal promoter during the early phase of the differentiation process.

ERK1/2 (protein family) up-regulates the activity of CEBPB by phosphorylation at Thr235 (SSSSPPGtPSPADAK).
  Evidence (PMID 19723873; Homo sapiens, lung cancer cell): Phosphorylation of cebpb at thr(235) peaked at 16 hours in il-1beta-stimulated cells. The mek inhibitor u0126 inhibited this phosphorylation and reduced mmp-1 gene induction.

ERK1/2 (protein family) down-regulates the activity of IRS1 by phosphorylation.
  Evidence (PMID 12510059; Homo sapiens; inferred from 70% family members): Insulin also activates jnk, erk, pkc and mtor, which induce the phosphorylation of irs1 on serine residues 307, 612 and 632 and inhibit its functions. Our results indicate that the insulin-stimulated degradation of irs-1 via the phosphatidylinositol 3-kinase pathway is in part dependent upon the ser(312) phosphorylation of irs-1.

ERK1/2 (protein family) up-regulates the activity of PPARG by phosphorylation at Ser112 (AIKVEPAsPPYYSEK).
  Evidence (PMID 11733495; Homo sapiens): Moreover, the inhibition of erks 1 and 2 with a mek inhibitor, u1026, lead to an inhibition in the decay of ppargamma proteins, indicating that serine phosphorylation influences the degradation of ppargamma in fat cells.

ERK1/2 (protein family) increases the expression of PPARG by phosphorylation.
  Evidence (PMID 12270934; Mus musculus, 3T3-L1 cell): Our results suggest that activation of the MEK/ERK signaling pathway during the initial 12 h of adipogenesis enhances the activity of factors that regulate both C/EBPalpha and PPARgamma expression.

ERK1/2 (protein family) down-regulates SMAD3 by phosphorylation.
  Evidence (PMID 10197981; Homo sapiens, lung, breast; inferred from 70% family members): These results suggest that oncogenic ras, acting through mek1 and erk kinases, induces the phosphorylation of smad2 and smad3.

ERK1/2 (protein family) down-regulates RAF1 by phosphorylation at Ser301 (SSSPNNLsPTGWSQP).
  Evidence (PMID 9922370; Homo sapiens): Mapkerk1/2 is also able to phopshorylate the egf receptor, the ras exchange factor sos, mkkkraf1, and mkkmek1. The phosphorylation of each of these proteins by mapkerk1/2 is believed to reduce their catalytic activity
  Evidence (PMID 16407412; Homo sapiens): Using mass spectrometry, we identified raf-1 phosphorylation on three sp motif sites: s289/s296/s301. These sites were phosphorylated by extracellular signal-regulated kinase (erk)-1 in vitro, and their phosphorylation in vivo was dependent on endogenous erk activity. Functionally, erk-1 expression sustains raf-1 activation in a manner dependent on raf-1 phosphorylation on the identified sites, and s289/296/301a substitution markedly decreases the in vivo activity of raf-1 s259a.

ERK1/2 (protein family) down-regulates NR3C1 by phosphorylation at Ser226 (IDENCLLsPLAGEDD).
  Evidence (PMID 9199329; in vitro): Cyclin-dependent kinase (CDK) and mitogen-activated protein kinase (MAPK) phosphorylate the rat glucocorticoid receptor in vitro at distinct sites that together correspond to the major phosphorylated receptor residues observed in vivo; MAPK phosphorylates receptor residues threonine 171 and serine 246, whereas multiple CDK complexes modify serines 224 and 232. MAPKs and CDKs exert opposite effects on receptor transcriptional enhancement. From our results, we speculate that activators of the MAPK pathway, such as growth factors, insulin, and certain oncoproteins, or inhibitors of CDK function, such as tumor growth factor beta (TGF_), p21, and p27, might attenuate receptor-induced transcrip- tional responses. In contrast, negative regulators of MAPK, such as pKA, as well as activators of CDK, such as the cyclins or CAKs, should potentiate receptor action.

ERK1/2 (protein family) down-regulates the activity of RAF1 by phosphorylation at Ser296 (SPSALSSsPNNLSPT), Ser289 (RSHSESAsPSALSSS).
  Evidence (PMID 15664191; Mus musculus): Here, we identify six residues of Raf-1 (S29, S43, S289, S296, S301, and S642) that become hyperphosphorylated in a manner coincident with Raf-1 inactivation.   Five of the identified sites are proline-directed targets of activated ERK, and phosphorylation of all six sites requires MEK signaling, indicating a negative feedback mechanism. Hyperphosphorylation of these six sites inhibits the Ras/Raf-1 interaction and desensitizes Raf-1 to additional stimuli. FLAG-Raf-1 phosphorylated by activated ERK2

ERK1/2 (protein family) up-regulates RPS6KA5 by phosphorylation at Ser360 (TEMDPTYsPAALPQS), Thr581 (PDNQPLKtPCFTLHY).
  Evidence (PMID 18267068; Homo sapiens): Together, our in vivo and in vitro studies indicate that the pkc/c-raf/mek/erk pathway plays a major role in the s6k1 activation in hypertrophic cardiac growth.

ERK1/2 (protein family) down-regulates the activity of SOS1 by phosphorylation at Ser1197 (KAYSPRYsISDRTSI), Ser1132 (TLPHGPRsASVSSIS), Ser1167 (ESAPAESsPSKIMSK).
  Evidence (PMID 20724475; Homo sapiens, lung, breast): ERK activation was sufficient for the SOS1 phosphorylation and resulting inhibition of EGF-induced Ras activation. This result also showed that SOS1 could be phosphorylated by ERK in the absence of association with EGFR at the plasma membrane, which is a phosphotyrosine-dependent process.
  Evidence (PMID 8816480; Chlorocebus aethiops, COS cell): In this report, we describe the identification of five map kinase sites (s-1137, s-1167, s-1178, s-1193, and s-1197) on hsos1Replacing the MAP kinase phosphorylation sites with alanine residues results in an increase in the binding affinity of Grb2 to hSos1

ERK1/2 (protein family) up-regulates the activity of RPS6KA5 by phosphorylation at Ser376 (EKLFQGYsFVAPSIL).
  Evidence (PMID 15568999; Homo sapiens): In the present study, we show that, in addition to being phosphorylated on Thr-581 and Ser-360 by ERK1/2 or p38, MSK1 can autophosphorylate on at least six sites: Ser-212, Ser-376, Ser-381, Ser-750, Ser-752 and Ser-758. Of these sites, the N-terminal T-loop residue Ser-212 and the 'hydrophobic motif' Ser-376 are phosphorylated by the C-terminal kinase domain of MSK1, and their phosphorylation is essential for the catalytic activity of the N-terminal kinase domain of MSK1

ERK1/2 (protein family) down-regulates the activity of MEK1/2 (protein family) by phosphorylation.
  Evidence (PMID 10567369; Homo sapiens, HEK-293 cell): An ERK2-binding site at the N terminus of MEK1 was reported to mediate their stable association. We examined the importance of this binding site in the feedback phosphorylation of mek1 on thr(292) and thr(386) by erk2
  Evidence (PMID 14993270; Chlorocebus aethiops, COS cell): We propose that activation of erk during adhesion creates a feedback system in which erk phosphorylates mek1 on t292, and this in turn blocks additional s298 phosphorylation in response to integrin signaling.

ERK1/2 (protein family) down-regulates SOS1 by phosphorylation at Ser1193 (QPTSKAYsPRYSISD), Ser1178 (IMSKHLDsPPAIPPR).
  Evidence (PMID 20724475; Homo sapiens): ERK activation was sufficient for the SOS1 phosphorylation and resulting inhibition of EGF-induced Ras activation. This result also showed that SOS1 could be phosphorylated by ERK in the absence of association with EGFR at the plasma membrane, which is a phosphotyrosine-dependent process.

PIP3 (small molecule) up-regulates the activity of AKT1 by relocalization.
  Evidence (PMID 21798082; Homo sapiens): Pip3 acts in turn as a docking site for two kinases, phosphoinositidedependent kinase 1 pdk1) and akt, and the subsequent phosphorylation of akt at serine 308 by pdk1, leading to akt activation.
  Evidence (PMID 23633519; Homo sapiens): Akt is a serine-threonine protein kinase that plays important roles in cell growth, proliferation and apoptosis. It is activated after binding to phosphatidylinositol phosphates pips) with phosphate groups at positions 3,4 and 3,4,5 on the inositol ring.
  Evidence (PMID 23119004; Homo sapiens): Binding of igf to igf-ir activates pi3k to generate pip3 which in turn recruits and activates proteins that contain a pleckstrin homology ph) domain, including akt and pdk1.

PIP3 (small molecule) up-regulates the activity of PDPK1 by chemical activation.
  Evidence (PMID 9094314; in vitro): We tested the kinase in the presence of several inositol phospholipids and found that only low micromolar concentrations of the D enantiomers of either phosphatidylinositol 3,4,5-triphosphate (PtdIns(3,4,5)P3) or PtdIns(3,4)P2 were effective in potently activating the kinase, which has been named PtdIns(3,4,5)P3-dependent protein kinase-1 (PDK1)
  Evidence (PMID 19951971; Homo sapiens): PIP3 recruits PDK1 and AKT to the plasma membrane, where PDK1 phosphorylates AKT on Thr308 in the activation loop of the kinase domain.

PIP3 (small molecule) up-regulates the activity of PDPK1 by relocalization.
  Evidence (PMID 21798082; Homo sapiens): Pip3 acts in turn as a docking site for two kinases, phosphoinositide-dependent kinase 1 (PDK1) and AKT, and the subsequent phosphorylation of AKT at serine 308 by PDK1, leading to AKT activation.
  Evidence (PMID 9637919; Chlorocebus aethiops): In response to PDGF, binding of ptdlns (3,4,5)p3 and/or ptdlns(3,4)p2 to the PH domain of PDK-1 causes its translocation to the plasma membrane where it co-localises with PKB, significantly contributing to the scale of PKB activation.

RPS6KA5 (Ribosomal protein S6 kinase alpha-5) up-regulates CREB1 by phosphorylation at Ser119 (EILSRRPsYRKILND).
  Evidence (PMID 9687510; Homo sapiens, HeLa cell): Msk1 is localized in the nucleus of unstimulated or stimulated cells, and phosphorylates creb at ser133_ .MSK1 Is activated in vitro by mapk2/erk2 or sapk2/p38. Endogenous msk1 is activated in 293 cells by either growth factor/phorbol ester stimulation, or by exposure to uv radiation, and oxidative and chemical stres msk was the kinase responsible for phosphorylation of the transcription factor creb in response to tcr stimulation. Pka, ca2+-calmodulin-dependent kinase iv (camkiv), msk, p70s6k and rsk phosphorylate creb.

RPS6KA5 up-regulates the activity of RPS6KA5 by phosphorylation at Ser381 (GYSFVAPsILFKRNA), Ser212 (DETERAYsFCGTIEY), Ser376 (EKLFQGYsFVAPSIL).
  Evidence (PMID 15568999; Homo sapiens): Msk1 can autophosphorylate on at least six sites: ser-212, ser-376, ser-381, ser-750, ser-752 and ser-758. Of these sites, the n-terminal t-loop residue ser-212 and the 'hydrophobic motif' ser-376 are phosphorylated by the c-terminal kinase domain of msk1, and their phosphorylation is essential for the catalytic activity of the n-terminal kinase domain of msk1 and therefore for the phosphorylation of msk1 substrates in vitro.

RPS6KA5 acts, with unknown effect, on RPS6KA5 by phosphorylation at Ser752 (KMKKTSTsTETRSSS), Ser750 (RRKMKKTsTSTETRS), Ser758 (TSTETRSsSSESSHS).
  Evidence (PMID 15568999; Homo sapiens): Msk1 can autophosphorylate on at least six sites: ser-212, ser-376, ser-381, ser-750, ser-752 and ser-758. ser-750, ser-752 and ser-758 are phosphorylated by the n-terminal kinase domain;however, their function is not known.

SOS1 (Son of sevenless homolog 1) up-regulates KRAS as a guanine nucleotide exchange factor.
  Evidence (PMID 25624485; Homo sapiens; Ras proteins bind GDP/GTP and possess intrinsic GTPase activity.): Because the KRAS-GDP to KRAS-GTP transition catalyzed by the GEF, son of sevenless 1 (SOS1), represents the rate-limiting step for nucleotide exchange, disrupting the activating SOS1/KRAS protein interaction has also been the focus of drug development efforts

MEK1/2 (protein family: MAP2K2, MAP2K1) increases the expression of CEBPA by transcriptional regulation (indirect).
  Evidence (PMID 12270934; Mus musculus, 3T3-L1 cell): We further show that activation of mek1 significantly enhances the transactivation of the c/ebpalpha minimal promoter during the early phase of the differentiation process.

MEK1/2 (protein family) down-regulates IRS1 by phosphorylation at Ser307 (TRRSRTEsITATSPA).
  Evidence (PMID 11160134; Homo sapiens, muscle): Thus, at least three kinases mediate phosphorylation of ser307, including jnk, serine kinases in the pi 3-kinase cascade that are activated byinsulinor igf-1, and mek1-sensitive kinase cascades during tnf-alfa stimulation.

MEK1/2 (protein family) up-regulates PPARG by binding.
  Evidence (PMID 18596912; Homo sapiens): The genomic activity of ppargamma is modulated, in addition to ligand binding, by phosphorylation of a serine residue by mapks, such as extracellular signal-regulated protein kinases-1/2 (erk-1/2), or by nucleocytoplasmic compartmentalization through the erk activators mapk kinases-1/2 (mek-1/2). These mapks phosphorylate (in humans) ser 84 in the ppargamma1 and ser 114 in ppargamma2 isoform.

MEK1/2 (protein family) up-regulates the activity of GSK3B by phosphorylation at Tyr216 (RGEPNVSyICSRYYR).
  Evidence (PMID 15020233; Homo sapiens, skin): In vitro kinase assay was carried out using a recombinant human active mek1 and we found that gsk-3beta was phosphorylated on tyr(216) by this kinase in a dose- and time-dependent manner. Further, the pretreatment of fibroblasts with u0126 inhibited serum-induced nuclear translocation of gsk-3beta. These results suggested that mek1/2 induces tyrosine phosphorylation of gsk-3beta and this cellular event might induce nuclear translocation of gsk-3beta.

MEK1/2 (protein family) up-regulates the activity of ERK1/2 (protein family) by phosphorylation.
  Evidence (PMID 11730323; Mus musculus): Raf proteins have been shown to phosphorylate and activate MAPKKs (MAP kinase kinases) called MEKs (MAPK or ERK kinases) which in turn phosphorylate and activate MAPKs (MAP kinases) called ERKs

MEK1/2 (protein family) up-regulates ERK1/2 (protein family) by phosphorylation.
  Evidence (PMID 11971971; Homo sapiens): Mapk1 is phosphorylated by map2k1/mek1 and map2k2/mek2 on thr-185 and tyr-187 in response to external stimuli like insulin or ngf. Both phosphorylations are required for activity.

MEK1/2 (protein family) down-regulates MEK1/2 (protein family) (indirect).
  Evidence (PMID 18481201; Homo sapiens): Pd98059, a specific inhibitor of mek in addition, immunoblot and immunostaining analysis revealed that phosphorylation of erk was increased by treatment with sb203580;whereas pd98059 increased the phosphorylation of p38, which implies a seesaw-like balance between erk and p38 phosphorylation.

PDPK1 (3-phosphoinositide-dependent protein kinase 1) up-regulates AKT1 by phosphorylation at Ser473 (RPHFPQFsYSASGTA), Thr308 (KDGATMKtFCGTPEY).
  Evidence (PMID 10226025; Homo sapiens, brain): We have partially purified a kinase from brain extract that phosphorylates Ser473 of PKBalpha in a PtdIns(3,4,5)P3-dependent manner and that is immunoprecipitated with PDK1 antibodies.
  Evidence (PMID 21798082; Homo sapiens): Pip3 acts in turn as a docking site for two kinases, phosphoinositidedependent kinase 1 (pdk1) and akt, and the subsequent phosphorylation of akt at serine 308 by pdk1, leading to akt activation.
  Evidence (PMID 12167717; Homo sapiens): Together, these results suggest a mechanism in which 3' phosphoinositide lipid-dependent translocation of pkb to the plasma membrane promotes serine 473 phosphorylation, which is, in turn, necessary for pdk1-mediated phosphorylation of threonine 308 and, consequentially, full pkb activation.
  Evidence (PMID 10226025; Homo sapiens, brain): Protein kinase b (pkb) is activated by phosphorylation of thr308 and of ser473. Thr308 is phosphorylated by the 3-phosphoinositide-dependent protein kinase-1 (pdk1) but the identity of the kinase that phosphorylates ser473 (provisionally termed pdk2) is unknown.
  Evidence (PMID 12808134; Homo sapiens): Akt1 and akt2 are phosphorylated and activated by the protein kinase pdk1 at thr-308 or thr-309, respectively, in the activation t-loop, and further activation occurs through phosphorylation at ser-473 or ser-474, respectively. In this paper, we demonstrate that this is indeed the case, and report the purification and initial characterization of a 3 phosphoinositide-dependent protein kinase, pdk1, which activates pkb by phosphorylating it at thr308. Akt is directly phosphorylated and activated by pdk1. Akt/pkb activation requires the phosphorylation of thr308 in the activation loop by the phosphoinositide-dependent kinase 1 (pdk1).

PDPK1 up-regulates the activity of AKT1 by phosphorylation at Thr308 (KDGATMKtFCGTPEY).
  Evidence (PMID 19951971): PIP3 recruits PDK1 and AKT to the plasma membrane, where PDK1 phosphorylates AKT on Thr308 in the activation loop of the kinase domain.
  Evidence (PMID 15718470; Homo sapiens, HeLa cell): Akt/PKB activation requires the phosphorylation of Thr308 in the activation loop by the phosphoinositide-dependent kinase 1 (PDK1) and Ser473 within the carboxyl-terminal hydrophobic motif by an unknown kinase.

PDPK1 up-regulates the activity of RAF1 by phosphorylation.
  Evidence (PMID 29575487; Homo sapiens): PDK1, but not PKCs, phosphorylate and activate Raf1 in MAPK pathway when platelets are stimulated with 2MeSADP.

PDPK1 up-regulates MEK1/2 (protein family) by phosphorylation.
  Evidence (PMID 15175348; Homo sapiens): The identified pdk1 phosphorylation sites in mek1 and mek2 are ser222 and ser226, respectively, and are known to be essential for full activation.

PDPK1 up-regulates the activity of MEK1/2 (protein family) by phosphorylation.
  Evidence (PMID 15175348; Homo sapiens, HEK-293 cell): In vitro kinase assay revealed that the direct targets of pdk1 in the mapk pathway were the upstream mapk kinases mek1 and mek2. The identified pdk1 phosphorylation sites in mek1 and mek2 are ser222 and ser226, respectively, and are known to be essential for full activation

PDPK1 destabilizes PDPK1 by phosphorylation at Ser241 (SKQARANsFVGTAQY).
  Evidence (PMID 12177059; in vitro): PDK1 kinase activity is negatively regulated by binding to 14-3-3 through the PDK1 autophosphorylation site Ser-241. PDK1 binds to 14-3-3 in vivo and in vitro through the residues surrounding the autophosphorylation site Ser-241 and that the association is achieved only when Ser-241 has been phosphorylated

PDPK1 up-regulates the activity of PDPK1 by phosphorylation at Ser241 (SKQARANsFVGTAQY).
  Evidence (PMID 11481331; Homo sapiens): In terms of the modulation of PDK1 activity by reversible phosphorylation, five pS sites have been identified on PDK1 in vivo, but only one of these sites, Ser-241 in the activation loop of PDK1, is essential for activity. It seems likely that PDK1 autophosphorylates itself on this residue.
  Evidence (PMID 10455013; Homo sapiens): Pdk1 is itself phosphorylated in vivo and whether phosphorylation plays a role in regulating its activity/ phosphorylation of ser-241 is essential for the activity of 3-phosphoinositide-dependent protein kinase-1

PDPK1 acts, with unknown effect, on PDPK1 by phosphorylation at Ser410 (GLPQRSGsNIEQYIH), Ser25 (VVLCSCPsPSMVRTQ), Ser396 (SSSSSSHsLSASDTG), Ser393 (MQVSSSSsSHSLSAS).
  Evidence (PMID 10455013; Homo sapiens): 3-phosphoinositide-dependent protein kinase-1 (pdk1) expressed in unstimulated 293 cells was phosphorylated at ser-25, ser-241, ser-393, ser-396 and ser-410 and the level of phosphorylation of each site was unaffected by stimulation with insulin-like growth factor-1. Mutation of ser-241 to ala abolished pdk1 activity, whereas mutation of the other phosphorylation sites individually to ala did not affect pdk1 activity

KRAS (GTPase KRas) up-regulates RAF1 by binding.
  Evidence (PMID 10882715; Homo sapiens): Among other effectors, active ras binds and activates the raf kinase, iniziating a kinase cascade involving serine phosporylation of mek1/2 (mapkk) and tyrosine and threonine phosphorylation of erk1/2. the raf family of proteins (raf-1, a-raf, and b-raf) is serine/threonine kinases that bind to the effector region of ras-gtp, thus inducing translocation of the protein to the plasma membrane. Once there, raf proteins are activated and phosphorylated by different protein kinases.. Association of ras with the mapk kinase kinase, raf, initiates the raf mek erk map kinase cascade.
  Evidence (PMID 16293107; Homo sapiens): Among other effectors, active ras binds and activates the raf kinase, iniziating a kinase cascade involving serine phosporylation of mek1/2 (mapkk) and tyrosine and threonine phosphorylation of erk1/2. the raf family of proteins (raf-1, a-raf, and b-raf) is serine/threonine kinases that bind to the effector region of ras-gtp, thus inducing translocation of the protein to the plasma membrane. Once there, raf proteins are activated and phosphorylated by different protein kinases.. Association of ras with the mapk kinase kinase, raf, initiates the raf mek erk map kinase cascade.

KRAS up-regulates PIK3CB by binding.
  Evidence (PMID 21779497; Homo sapiens): Grb2 binds and activates sos, which then activates ras, and this activates p110 independently of p85./it was also described that ras interacts with pi3k in a direct manner./lysine residue 227 is essential for the interaction of ras with pi3k.

Genes: AKT1, CDK2, CEBPA, CEBPB, CEBPD, CREB1, FOXO1, GATA2, GRB2, GSK3B, INS, INSR, IRS1, KLF5, KRAS, MAP2K1, MAP2K2, MAPK1, MAPK3, NR3C1, PDPK1, PIK3CB, PPARG, RAF1, RPS6KA5, SMAD3, SOS1, TGFB1, TGFBR1